# Akt2-Pik3cd-Pik3r1 complex
Organism: Mus musculus
Source: CORUM 5.0

Subunits:
- Akt2
- Pik3cd
- Pik3r1